GALE (Homo sapiens): relations recorded in Recon X
Pathway Commons derived these pairs by rule from the database's reactions. Any PMIDs belong to those reactions, and may not test the pair.

GALE catalyses a step that follows the step catalysed by DHCR24 [PMID 7050120, 11117433]; SLC35A2 [PMID 8889805, 9010752, 9399569, 9562625, 11117433, 11784306]; SLC35A3 [PMID 1730575, 3093474, 10393322, 11117433, 15082721, 15175331 and 2 more]; SLC35B4 [PMID 1730575, 3093474, 10393322, 11117433, 15082721, 15175331 and 2 more]; SLC35D1 [PMID 11322953]; SLC35D2 [PMID 1730575, 3093474, 10393322, 11117433, 15082721, 15175331 and 2 more]; UAP1 [PMID 8025165, 9603950, 15175331]; UAP1L1 [PMID 9603950]; UGP2 [PMID 9119383, 11117433].
GALE catalyses a step that precedes the step catalysed by A4GALT [PMID 10748143, 11117433]; ALG5 [PMID 8280060, 9973283, 10359825, 10801319, 11117433, 15175331]; DHCR24 [PMID 7050120, 11117433]; DPAGT1; DPM2 [PMID 7680492, 8193350, 8407896, 8806613, 9325057, 9463366 and 5 more]; ENPP1 [PMID 11117433]; ENPP2 [PMID 11117433]; GNE [PMID 10330343, 10431835]; GYG1 [PMID 8325847, 8602861, 9857012, 9973283, 10801319, 11117433 and 10 more]; GYG2 [PMID 8602861, 8831078, 9346895, 9691087, 9857012, 9973283 and 10 more]; GYS1 [PMID 8602861, 9857012, 10801319, 11117433, 15175331, 15238248 and 8 more]; GYS2 [PMID 8602861, 8831078, 9346895, 9691087, 9857012, 10801319 and 9 more]; HAS2 [PMID 8651928, 8798477, 8798544, 9083017, 12512858]; HAS3 [PMID 8651928, 8798477, 8798544, 9083017, 12512858]; PIGA [PMID 7680492, 8193350, 8407896, 8806613, 9325057, 9463366 and 5 more]; PIGC [PMID 7680492, 8193350, 8407896, 8806613, 9325057, 9463366 and 5 more]; PIGH [PMID 7680492, 8193350, 8407896, 8806613, 9325057, 9463366 and 5 more]; PIGP [PMID 7680492, 8193350, 8407896, 8806613, 9325057, 9463366 and 5 more]; PIGQ [PMID 7680492, 8193350, 8407896, 8806613, 9325057, 9463366 and 5 more]; SLC35A2 [PMID 8889805, 9010752, 9399569, 9562625, 11117433, 11784306]; SLC35A3 [PMID 1730575, 3093474, 10393322, 11117433, 15082721, 15607426 and 1 more]; SLC35B4 [PMID 1730575, 3093474, 10393322, 11117433, 15082721, 15607426 and 1 more]; SLC35D1 [PMID 11322953]; SLC35D2 [PMID 1730575, 3093474, 10393322, 10801319, 11117433, 15082721 and 3 more]; UGDH [PMID 9296457, 9737970, 9973283, 10801319, 11117433, 15044486 and 1 more].
GALE catalyses a step that precedes the step catalysed by UGP2 [PMID 9119383, 11117433].
GALE controls consumption of UDP-D-galactose(2-) [PMID 11117433]; UDP-D-glucose(2-) [PMID 11117433]; UDP-N-acetyl-D-galactosamine(2-); UDP-N-acetyl-alpha-D-glucosamine(2-) [PMID 15175331].
GALE controls production of UDP-D-galactose(2-) [PMID 11117433]; UDP-D-glucose(2-) [PMID 10801319, 11117433, 15175331]; UDP-N-acetyl-D-galactosamine(2-); UDP-N-acetyl-alpha-D-glucosamine(2-).